tyrosyl-tRNA synthetase 2 (tyrZ, PA0668); also called tyrS

Organism: Pseudomonas aeruginosa PAO1
Location: Cytoplasmic
General function: cellular amino acid metabolic process, tryptophan metabolic process, tRNA aminoacylation, cellular protein metabolic process, tyrosyl-tRNA aminoacylation, tRNA aminoacylation for protein translation
Specific function: chorismate mutase activity, RNA binding, nucleotide binding, tyrosine-tRNA ligase activity, ATP binding, aminoacyl-tRNA ligase activity

Gene Ontology
Component: cytoplasm
Function: chorismate mutase activity; RNA binding; nucleotide binding; tyrosine-tRNA ligase activity; ATP binding; aminoacyl-tRNA ligase activity
Process: cellular amino acid metabolic process; tryptophan metabolic process; tRNA aminoacylation; cellular protein metabolic process; tyrosyl-tRNA aminoacylation; tRNA aminoacylation for protein translation